Pathway: protoheme biosynthesis
Organism: Saccharomyces cerevisiae (strain ATCC 204508 / S288c) (Baker's yeast)

Class: Porphyrin-containing compound metabolism

Sub-pathway: protoheme from protoporphyrin-IX
Step 1 of 1: Ferrochelatase, mitochondrial, gene HEM15 (YOR176W), UniProt P16622, EC 4.98.1.1
  heme b + 2 H(+) = protoporphyrin IX + Fe(2+) [RHEA:22584]
  Location: Mitochondrion inner membrane; Peripheral membrane protein; Matrix side
  Function: Catalyzes the ferrous insertion into protoporphyrin IX.
